Equation: (6R)-5,10-methenyltetrahydrofolate + H2O = (6R)-10-formyltetrahydrofolate + H(+)
Left side:
- (6R)-5,10-methenyltetrahydrofolate: CHEBI:57455; formula C20H20N7O6, charge -1; SMILES Nc1nc2c(c(=O)[nH]1)[N+]1=CN(c3ccc(C(=O)N[C@@H](CCC(=O)[O-])C(=O)[O-])cc3)C[C@H]1CN2
- H2O [water]: CHEBI:15377; formula H2O, charge 0; SMILES O
Right side:
- (6R)-10-formyltetrahydrofolate [(6R)-10-formyltetrahydrofolate(2−)]: CHEBI:195366; formula C20H21N7O7, charge -2; SMILES Nc1nc2c(c(=O)[nH]1)N[C@@H](CN(C=O)c1ccc(C(=O)N[C@@H](CCC(=O)[O-])C(=O)[O-])cc1)CN2
- H(+) [hydron]: CHEBI:15378; formula H, charge 1; SMILES [H+]
Reaction SMILES (left to right): [H][C@]12CNC3=C(C(=O)NC(N)=N3)/[N+]1=C/N(C1=CC=C(C(=O)N[C@@H](CCC(=O)[O-])C(=O)[O-])C=C1)C2.[H]O[H]>>[H]C(=O)N(C[C@H]1CNC2=C(N1)C(=O)NC(N)=N2)C1=CC=C(C(=O)N[C@@H](CCC(=O)[O-])C(=O)[O-])C=C1.[H+]
Status: approved, chemically balanced.

- Ehrlichia sennetsu (strain ATCC VR-367 / Miyayama) (Neorickettsia sennetsu): folD (Q2GCV3; by sequence model)
- Elusimicrobium minutum (strain Pei191): folD (B2KB67; by sequence model)
- Enterobacter sp. (strain 638): folD (A4W7J0; by sequence model)
- Enterococcus faecalis (strain ATCC 700802 / V583): folD (Q836W7; by sequence model)
- Erwinia tasmaniensis (strain DSM 17950 / CFBP 7177 / CIP 109463 / NCPPB 4357 / Et1/99): folD (B2VBD1; by sequence model)
- Erythrobacter litoralis (strain HTCC2594): folD (Q2N7E3; by sequence model)
- Escherichia coli (strain 55989 / EAEC): folD (B7L7F6; by sequence model)
- Escherichia coli (strain ATCC 8739 / DSM 1576 / NBRC 3972 / NCIMB 8545 / WDCM 00012 / Crooks): folD (B1IZ72; by sequence model)
- Escherichia coli (strain K12 / DH10B): folD (B1XGC7; by sequence model)
- Escherichia coli (strain K12 / MC4100 / BW2952): folD (C4ZUX7; by sequence model)
- Escherichia coli (strain K12): folD (P24186; by sequence model)
- Escherichia coli (strain SE11): folD (B6I0H4; by sequence model)
- Escherichia coli (strain SMS-3-5 / SECEC): folD (B1LKE8; by sequence model)
- Escherichia coli (strain UTI89 / UPEC): folD (Q1RF04; by sequence model)
- Escherichia coli O127:H6 (strain E2348/69 / EPEC): folD (B7UKK6; by sequence model)
- Escherichia coli O139:H28 (strain E24377A / ETEC): folD (A7ZIT8; by sequence model)
- Escherichia coli O157:H7: folD (Q8XCT6; by sequence model)
- Escherichia coli O157:H7 (strain EC4115 / EHEC): folD (B5YPP4; by sequence model)
- Escherichia coli O17:K52:H18 (strain UMN026 / ExPEC): folD (B7N983; by sequence model)
- Escherichia coli O1:K1 / APEC: folD (A1A8J4; by sequence model)
- Escherichia coli O45:K1 (strain S88 / ExPEC): folD (B7ME52; by sequence model)
- Escherichia coli O6:H1 (strain CFT073 / ATCC 700928 / UPEC): folD (Q8FK41; by sequence model)
- Escherichia coli O6:K15:H31 (strain 536 / UPEC): folD (Q0TKB2; by sequence model)
- Escherichia coli O7:K1 (strain IAI39 / ExPEC): folD (B7NL23; by sequence model)
- Escherichia coli O8 (strain IAI1): folD (B7M4N2; by sequence model)
- Escherichia coli O81 (strain ED1a): folD (B7MRJ2; by sequence model)
- Escherichia coli O9:H4 (strain HS): folD (A7ZXI3; by sequence model)
- Escherichia fergusonii (strain ATCC 35469 / DSM 13698 / CCUG 18766 / IAM 14443 / JCM 21226 / LMG 7866 / NBRC 102419 / NCTC 12128 / CDC 0568-73): folD (B7LJI7; by sequence model)
- Exiguobacterium artemiae (strain DSM 17290 / CCUG 55495 / CIP 109462 / JCM 13490 / 255-15) (Exiguobacterium sibiricum): folD (B1YLQ1; by sequence model)
- Exiguobacterium sp. (strain ATCC BAA-1283 / AT1b): folD (C4L3F6; by sequence model)
- Fervidobacterium nodosum (strain ATCC 35602 / DSM 5306 / Rt17-B1): folD (A7HMQ2; by sequence model)
- Flavobacterium johnsoniae (strain ATCC 17061 / DSM 2064 / JCM 8514 / BCRC 14874 / CCUG 350202 / NBRC 14942 / NCIMB 11054 / UW101) (Cytophaga johnsonae): folD (A5FNE3; by sequence model)
- Flavobacterium psychrophilum (strain ATCC 49511 / DSM 21280 / CIP 103535 / JIP02/86): folD (A6GZM5; by sequence model)
- Francisella philomiragia subsp. philomiragia (strain ATCC 25017 / CCUG 19701 / FSC 153 / O#319-036): folD (B0U009; by sequence model)
- Francisella tularensis subsp. holarctica (strain FTNF002-00 / FTA): folD (A7NA91; by sequence model)
- Francisella tularensis subsp. holarctica (strain LVS): folD (Q2A535; by sequence model)
- Francisella tularensis subsp. holarctica (strain OSU18): folD (Q0BNF1; by sequence model)
- Francisella tularensis subsp. mediasiatica (strain FSC147): folD (B2SF67; by sequence model)
- Francisella tularensis subsp. novicida (strain ATCC 15482 / CCUG 33449 / U112): folD (A0Q505; by sequence model)
- Francisella tularensis subsp. tularensis (strain FSC 198): folD (Q14HV5; by sequence model)
- Francisella tularensis subsp. tularensis (strain SCHU S4 / Schu 4): folD (Q5NGF3; by sequence model)
- Francisella tularensis subsp. tularensis (strain WY96-3418): folD (A4IYR4; by sequence model)
- Frankia alni (strain DSM 45986 / CECT 9034 / ACN14a): folD2 (Q0RI14; by sequence model); folD1 (Q0RNE2; by sequence model)
- Frankia casuarinae (strain DSM 45818 / CECT 9043 / HFP020203 / CcI3): folD2 (Q2J9L3; by sequence model); folD1 (Q2JCX4; by sequence model)
- Fusobacterium nucleatum subsp. nucleatum (strain ATCC 25586 / DSM 15643 / BCRC 10681 / CIP 101130 / JCM 8532 / KCTC 2640 / LMG 13131 / VPI 4355): folD (Q8RDM4; by sequence model)
- Gallus gallus (Chicken): MTHFD2 (Q5ZKA5; by similarity)
- Geobacillus kaustophilus (strain HTA426): folD (Q75TC1; by sequence model)
- Geobacillus thermodenitrificans (strain NG80-2): folD (A4IQS0; by sequence model)
- Geobacter metallireducens (strain ATCC 53774 / DSM 7210 / GS-15): folD2 (Q39WH4; by sequence model); folD1 (Q39Z32; by sequence model)
- Geobacter sulfurreducens (strain ATCC 51573 / DSM 12127 / PCA): folD2 (Q74EU7; by sequence model); folD1 (Q74GN1; by sequence model)
- Geotalea daltonii (strain DSM 22248 / JCM 15807 / FRC-32) (Geobacter daltonii): folD (B9M769; by sequence model)
- Geotalea uraniireducens (strain Rf4) (Geobacter uraniireducens): folD (A5GAM5; by sequence model)
- Glaesserella parasuis serovar 5 (strain SH0165) (Haemophilus parasuis): folD (B8F605; by sequence model)
- Gloeobacter violaceus (strain ATCC 29082 / PCC 7421): folD (Q7NJE8; by sequence model)
- Gloeothece citriformis (strain PCC 7424) (Cyanothece sp. (strain PCC 7424)): folD (B7KEP3; by sequence model)
- Gluconacetobacter diazotrophicus (strain ATCC 49037 / DSM 5601 / CCUG 37298 / CIP 103539 / LMG 7603 / PAl5): folD (A9HEL1; by sequence model)
- Gluconobacter oxydans (strain 621H) (Gluconobacter suboxydans): folD (Q5FST0; by sequence model)
- Haemophilus ducreyi (strain 35000HP / ATCC 700724): folD (Q7VM86; by sequence model)
- Haemophilus influenzae (strain 86-028NP): folD (Q4QMI7; by sequence model)
- Haemophilus influenzae (strain ATCC 51907 / DSM 11121 / KW20 / Rd): folD (P44313; by sequence model)
- Haemophilus influenzae (strain PittEE): folD (A5UAS4; by sequence model)
- Haemophilus influenzae (strain PittGG): folD (A5UHL4; by sequence model)
- Hahella chejuensis (strain KCTC 2396): folD (Q2SK39; by sequence model)
- Halalkalibacterium halodurans (strain ATCC BAA-125 / DSM 18197 / FERM 7344 / JCM 9153 / C-125) (Bacillus halodurans): folD (Q9K966; by sequence model)
- Haloarcula marismortui (strain ATCC 43049 / DSM 3752 / JCM 8966 / VKM B-1809) (Halobacterium marismortui): folD1 (Q5V3D9; by sequence model); folD2 (Q5V630; by sequence model)
- Halobacterium salinarum (strain ATCC 700922 / JCM 11081 / NRC-1) (Halobacterium halobium): folD (Q9HPY4; by sequence model)
- Haloquadratum walsbyi (strain DSM 16790 / HBSQ001): folD (Q18GK1; by sequence model)
- Halorhodospira halophila (strain DSM 244 / SL1) (Ectothiorhodospira halophila (strain DSM 244 / SL1)): folD (A1WUN4; by sequence model)
- Halothermothrix orenii (strain H 168 / OCM 544 / DSM 9562): folD (B8D2H8; by sequence model)
- Hamiltonella defensa subsp. Acyrthosiphon pisum (strain 5AT): folD (C4K7E4; by sequence model)
- Helicobacter acinonychis (strain Sheeba): folD (Q17W13; by sequence model)
- Helicobacter hepaticus (strain ATCC 51449 / 3B1): folD (Q7VGF6; by sequence model)
- Helicobacter pylori (strain ATCC 700392 / 26695) (Campylobacter pylori): folD (P56467; by sequence model)
- Helicobacter pylori (strain HPAG1): folD (Q1CTU9; by sequence model)
- Helicobacter pylori (strain J99 / ATCC 700824) (Campylobacter pylori J99): folD (Q9ZLQ4; by sequence model)
- Heliobacterium modesticaldum (strain ATCC 51547 / Ice1): folD (B0TFC9; by sequence model)
- Herminiimonas arsenicoxydans: folD (A4G352; by sequence model)
- Herpetosiphon aurantiacus (strain ATCC 23779 / DSM 785 / 114-95): folD (A9AZP9; by sequence model)
- Histophilus somni (strain 129Pt) (Haemophilus somnus): folD (Q0I3S5; by sequence model)
- Histophilus somni (strain 2336) (Haemophilus somnus): folD (B0USU2; by sequence model)
- Hydrogenobaculum sp. (strain Y04AAS1): folD (B4U8W9; by sequence model)
- Hydrogenovibrio crunogenus (strain DSM 25203 / XCL-2) (Thiomicrospira crunogena): folD2 (Q31FY5; by sequence model); folD1 (Q31HQ4; by sequence model)
- Hyphomonas neptunium (strain ATCC 15444): folD (Q0BX67; by sequence model)
- Idiomarina loihiensis (strain ATCC BAA-735 / DSM 15497 / L2-TR): folD (Q5QWH6; by sequence model)
- Jannaschia sp. (strain CCS1): folD (Q28TR2; by sequence model)
- Janthinobacterium sp. (strain Marseille) (Minibacterium massiliensis): folD (A6SVR5; by sequence model)
- Kineococcus radiotolerans (strain ATCC BAA-149 / DSM 14245 / SRS30216): folD (A6WF54; by sequence model)
- Klebsiella pneumoniae subsp. pneumoniae (strain ATCC 700721 / MGH 78578): folD (A6T5R4; by sequence model)
- Klebsiella variicola (strain 342) (Klebsiella pneumoniae): folD (B5Y0K4; by sequence model)
- Kocuria rhizophila (strain ATCC 9341 / DSM 348 / NBRC 103217 / DC2201): folD (B2GM30; by sequence model)
- Koribacter versatilis (strain Ellin345): folD (Q1II76; by sequence model)
- Kosmotoga olearia (strain ATCC BAA-1733 / DSM 21960 / TBF 19.5.1): folD (C5CI88; by sequence model)
- Lachnoclostridium phytofermentans (strain ATCC 700394 / DSM 18823 / ISDg) (Clostridium phytofermentans): folD (A9KLS3; by sequence model)
- Lacticaseibacillus casei (strain BL23) (Lactobacillus casei): folD (B3WEY4; by sequence model)
- Lacticaseibacillus paracasei (strain ATCC 334 / BCRC 17002 / CCUG 31169 / CIP 107868 / KCTC 3260 / NRRL B-441) (Lactobacillus paracasei): folD (Q038F9; by sequence model)
- Lactiplantibacillus plantarum (strain ATCC BAA-793 / NCIMB 8826 / WCFS1) (Lactobacillus plantarum): folD (Q88WM8; by sequence model)
- Lactobacillus acidophilus (strain ATCC 700396 / NCK56 / N2 / NCFM): folD (Q5FJG5; by sequence model)
- Lactobacillus delbrueckii subsp. bulgaricus (strain ATCC 11842 / DSM 20081 / BCRC 10696 / JCM 1002 / NBRC 13953 / NCIMB 11778 / NCTC 12712 / WDCM 00102 / Lb 14): folD (Q1G9H1; by sequence model)
- Lactobacillus delbrueckii subsp. bulgaricus (strain ATCC BAA-365 / Lb-18): folD (Q049N0; by sequence model)
- Lactobacillus gasseri (strain ATCC 33323 / DSM 20243 / BCRC 14619 / CIP 102991 / JCM 1131 / KCTC 3163 / NCIMB 11718 / NCTC 13722 / AM63): folD (Q044I0; by sequence model)
- Lactobacillus helveticus (strain DPC 4571): folD1 (A8YVX0; by sequence model)
- Lactobacillus johnsonii (strain CNCM I-12250 / La1 / NCC 533): folD2 (Q74IM0; by sequence model); folD1 (Q74J95; by sequence model)
- Lactococcus lactis subsp. cremoris (strain MG1363): folD (A2RLU5; by sequence model)
- Lactococcus lactis subsp. cremoris (strain SK11): folD (Q030A3; by sequence model)
- Lactococcus lactis subsp. lactis (strain IL1403) (Streptococcus lactis): folD (Q9CH85; by sequence model)
- Laribacter hongkongensis (strain HLHK9): folD (C1D5X9; by sequence model)
- Latilactobacillus sakei subsp. sakei (strain 23K) (Lactobacillus sakei subsp. sakei): folD (Q38XU9; by sequence model)
- Lawsonia intracellularis (strain PHE/MN1-00): folD (Q1MPZ8; by sequence model)
- Legionella pneumophila (strain Corby): folD (A5IBF0; by sequence model)
- Legionella pneumophila (strain Lens): folD (Q5WX38; by sequence model)
- Legionella pneumophila (strain Paris): folD (Q5X5Q9; by sequence model)
- Legionella pneumophila subsp. pneumophila (strain Philadelphia 1 / ATCC 33152 / DSM 7513): folD (Q5ZVZ1; by sequence model)
- Leifsonia xyli subsp. xyli (strain CTCB07): folD (Q6ADF1; by sequence model)
- Leptospira biflexa serovar Patoc (strain Patoc 1 / ATCC 23582 / Paris): folD (B0SRN4; by sequence model)
- Leptospira biflexa serovar Patoc (strain Patoc 1 / Ames): folD (B0S8U6; by sequence model)
- Leptospira borgpetersenii serovar Hardjo-bovis (strain JB197): folD (Q04SB2; by sequence model)
- Leptospira borgpetersenii serovar Hardjo-bovis (strain L550): folD (Q050D8; by sequence model)
- Leptospira interrogans serogroup Icterohaemorrhagiae serovar Lai (strain 56601): folD (Q8F523; by sequence model)
- Leptospira interrogans serogroup Icterohaemorrhagiae serovar copenhageni (strain Fiocruz L1-130): folD (Q72QT3; by sequence model)
- Leuconostoc citreum (strain KM20): folD (B1N044; by sequence model)
- Leuconostoc mesenteroides subsp. mesenteroides (strain ATCC 8293 / DSM 20343 / BCRC 11652 / CCM 1803 / JCM 6124 / NCDO 523 / NBRC 100496 / NCIMB 8023 / NCTC 12954 / NRRL B-1118 / 37Y): folD (Q03YZ6; by sequence model)
- Levilactobacillus brevis (strain ATCC 367 / BCRC 12310 / CIP 105137 / JCM 1170 / LMG 11437 / NCIMB 947 / NCTC 947) (Lactobacillus brevis): folD (Q03RR1; by sequence model)
- Ligilactobacillus salivarius (strain UCC118) (Lactobacillus salivarius): folD (Q1WUJ3; by sequence model)
- Limosilactobacillus fermentum (strain NBRC 3956 / LMG 18251) (Lactobacillus fermentum): folD (B2GD67; by sequence model)
- Limosilactobacillus reuteri (strain DSM 20016) (Lactobacillus reuteri): folD (A5VKR7; by sequence model)
- Limosilactobacillus reuteri subsp. reuteri (strain JCM 1112) (Lactobacillus reuteri): folD (B2G850; by sequence model)
- Listeria innocua serovar 6a (strain ATCC BAA-680 / CLIP 11262): folD (Q92BZ4; by sequence model)
- Listeria monocytogenes serotype 4a (strain HCC23): folD (B8DFW8; by sequence model)
- Listeria monocytogenes serotype 4b (strain CLIP80459): folD (C1L2R6; by sequence model)
- Listeria monocytogenes serotype 4b (strain F2365): folD (Q71ZW2; by sequence model)
- Listeria monocytogenes serovar 1/2a (strain ATCC BAA-679 / EGD-e): folD (Q8Y7C5; by sequence model)
- Listeria welshimeri serovar 6b (strain ATCC 35897 / DSM 20650 / CCUG 15529 / CIP 8149 / NCTC 11857 / SLCC 5334 / V8): folD (A0AIG1; by sequence model)
- Lysinibacillus sphaericus (strain C3-41): folD (B1HRX9; by sequence model)
- Macrococcoides caseolyticum (strain JCSC5402) (Macrococcus caseolyticus): folD (B9EAY2; by sequence model)
- Magnetococcus marinus (strain ATCC BAA-1437 / JCM 17883 / MC-1): folD (A0LE04; by sequence model)
- Malacoplasma penetrans (strain HF-2) (Mycoplasma penetrans): folD (Q8EV80; by sequence model)
- Mannheimia succiniciproducens (strain KCTC 0769BP / MBEL55E): folD (Q65RF1; by sequence model)
- Maricaulis maris (strain MCS10) (Caulobacter maris): folD (Q0ATP0; by sequence model)
- Maridesulfovibrio salexigens (strain ATCC 14822 / DSM 2638 / NCIMB 8403 / VKM B-1763) (Desulfovibrio salexigens): folD (C6BSL6; by sequence model)
- Marinobacter nauticus (strain ATCC 700491 / DSM 11845 / VT8) (Marinobacter aquaeolei): folD (A1U1Q5; by sequence model)
- Marinomonas sp. (strain MWYL1): folD (A6W1T1; by sequence model)
- Mesoplasma florum (strain ATCC 33453 / NBRC 100688 / NCTC 11704 / L1) (Acholeplasma florum): folD (Q6F1V0; by sequence model)
- Mesorhizobium japonicum (strain LMG 29417 / CECT 9101 / MAFF 303099) (Mesorhizobium loti (strain MAFF 303099)): folD2 (Q987T6; by sequence model); folD1 (Q989A7; by sequence model)
- Metamycoplasma arthritidis (strain 158L3-1) (Mycoplasma arthritidis): folD (B3PMJ8; by sequence model)
- Methanococcoides burtonii (strain DSM 6242 / NBRC 107633 / OCM 468 / ACE-M): folD (Q12V26; by sequence model)
- Methanoculleus marisnigri (strain ATCC 35101 / DSM 1498 / JR1): folD (A3CWL0; by sequence model)
- Methanoregula boonei (strain DSM 21154 / JCM 14090 / 6A8): folD (A7IAE1; by sequence model)
- Methanosarcina acetivorans (strain ATCC 35395 / DSM 2834 / JCM 12185 / C2A): folD (Q8TK95; by sequence model)
- Methanosarcina barkeri (strain Fusaro / DSM 804): folD (Q46A53; by sequence model)
- Methanosarcina mazei (strain ATCC BAA-159 / DSM 3647 / Goe1 / Go1 / JCM 11833 / OCM 88) (Methanosarcina frisia): folD (Q8PZQ1; by sequence model)
- Methanosphaerula palustris (strain ATCC BAA-1556 / DSM 19958 / E1-9c): folD (B8GG34; by sequence model)
- Methanospirillum hungatei JF-1 (strain ATCC 27890 / DSM 864 / NBRC 100397 / JF-1): folD (Q2FR55; by sequence model)
- Methanothrix thermoacetophila (strain DSM 6194 / JCM 14653 / NBRC 101360 / PT) (Methanosaeta thermophila): folD (A0B8J7; by sequence model)
- Methylibium petroleiphilum (strain ATCC BAA-1232 / LMG 22953 / PM1): folD (A2SHP8; by sequence model)
- Methylobacillus flagellatus (strain ATCC 51484 / DSM 6875 / VKM B-1610 / KT): folD (Q1GXE6; by sequence model)
- Methylorubrum extorquens (strain ATCC 14718 / DSM 1338 / JCM 2805 / NCIMB 9133 / AM1) (Methylobacterium extorquens): fchA (Q49135)
- Methylorubrum extorquens (strain CM4 / NCIMB 13688) (Methylobacterium extorquens): folD (Q9X7F6; by sequence model)
- Micrococcus luteus (strain ATCC 4698 / DSM 20030 / JCM 1464 / CCM 169 / CCUG 5858 / IAM 1056 / NBRC 3333 / NCIMB 9278 / NCTC 2665 / VKM Ac-2230) (Micrococcus lysodeikticus): folD (C5C958; by sequence model)
- Microcystis aeruginosa (strain NIES-843 / IAM M-2473): folD (B0JUP8; by sequence model)
- Moorella thermoacetica (strain ATCC 39073 / JCM 9320): folD (Q2RIB4; by sequence model)
- Mycobacterium avium (strain 104): folD (A0QKM1; by sequence model)
- Mycobacterium bovis (strain ATCC BAA-935 / AF2122/97): folD (Q7TWN0; by sequence model)
- Mycobacterium bovis (strain BCG / Pasteur 1173P2): folD (A1KP49; by sequence model)
- Mycobacterium bovis (strain BCG / Tokyo 172 / ATCC 35737 / TMC 1019): folD (C1AHH2; by sequence model)
- Mycobacterium leprae (strain Br4923): folD (B8ZUV4; by sequence model)
- Mycobacterium leprae (strain TN): folD (O32879; by sequence model)
- Mycobacterium marinum (strain ATCC BAA-535 / M): folD (B2HDR8; by sequence model)
- Mycobacterium sp. (strain JLS): folD (A3PVV6; by sequence model)
- Mycobacterium sp. (strain KMS): folD (A1UC75; by sequence model)
- Mycobacterium sp. (strain MCS): folD (Q1BCR8; by sequence model)
- Mycobacterium tuberculosis (strain ATCC 25177 / H37Ra): folD (A5U830; by sequence model)
- Mycobacterium tuberculosis (strain ATCC 25618 / H37Rv): folD (P9WG81; by sequence model)
- Mycobacterium tuberculosis (strain CDC 1551 / Oshkosh): folD (P9WG80; by sequence model)
- Mycobacterium ulcerans (strain Agy99): folD (A0PNP3; by sequence model)
- Mycobacteroides abscessus (strain ATCC 19977 / DSM 44196 / CCUG 20993 / CIP 104536 / JCM 13569 / NCTC 13031 / TMC 1543 / L948) (Mycobacterium abscessus): folD (B1MG21; by sequence model)
- Mycolicibacterium fortuitum (Mycobacterium fortuitum): folD (Q6RX33; by sequence model)
- Mycolicibacterium gilvum (strain PYR-GCK) (Mycobacterium gilvum (strain PYR-GCK)): folD (A4TET2; by sequence model)
- Mycolicibacterium paratuberculosis (strain ATCC BAA-968 / K-10) (Mycobacterium paratuberculosis): folD (Q73UA5; by sequence model)
- Mycolicibacterium smegmatis (strain ATCC 700084 / mc(2)155) (Mycobacterium smegmatis): folD (A0QSY5; by sequence model)
- Mycolicibacterium vanbaalenii (strain DSM 7251 / JCM 13017 / BCRC 16820 / KCTC 9966 / NRRL B-24157 / PYR-1) (Mycobacterium vanbaalenii): folD (A1T5D0; by sequence model)
- Mycoplasma capricolum subsp. capricolum (strain California kid / ATCC 27343 / NCTC 10154): folD (Q2SRE7; by sequence model)
- Mycoplasma mobile (strain ATCC 43663 / 163K / NCTC 11711) (Mesomycoplasma mobile): folD (Q6KID0; by sequence model)
- Mycoplasma mycoides subsp. mycoides SC (strain CCUG 32753 / NCTC 10114 / PG1): folD (Q6MSL3; by sequence model)
- Mycoplasmoides gallisepticum (strain R(low / passage 15 / clone 2)) (Mycoplasma gallisepticum): folD (Q7NAE4; by sequence model)
- Mycoplasmoides genitalium (strain ATCC 33530 / DSM 19775 / NCTC 10195 / G37) (Mycoplasma genitalium): folD (P47259; by sequence model)
- Mycoplasmoides pneumoniae (strain ATCC 29342 / M129 / Subtype 1) (Mycoplasma pneumoniae): folD (P75096; by sequence model)
- Mycoplasmopsis pulmonis (strain UAB CTIP) (Mycoplasma pulmonis): folD (Q98QV3; by sequence model)
- Mycoplasmopsis synoviae (strain 53) (Mycoplasma synoviae): folD (Q4A6B1; by sequence model)
- Myxococcus xanthus (strain DK1622): folD2 (Q1D7Y2; by sequence model); folD1 (Q1DA76; by sequence model)
- Natranaerobius thermophilus (strain ATCC BAA-1301 / DSM 18059 / JW/NM-WN-LF): folD (B2A532; by sequence model)
- Natronomonas pharaonis (strain ATCC 35678 / DSM 2160 / CIP 103997 / JCM 8858 / NBRC 14720 / NCIMB 2260 / Gabara) (Halobacterium pharaonis): folD (Q3IRX3; by sequence model)
- Nautilia profundicola (strain ATCC BAA-1463 / DSM 18972 / AmH): folD (B9L952; by sequence model)
- Neisseria gonorrhoeae (strain ATCC 700825 / FA 1090): folD (Q5F5D0; by sequence model)
- Neisseria gonorrhoeae (strain NCCP11945): folD (B4RQN5; by sequence model)
- Neisseria meningitidis serogroup A / serotype 4A (strain DSM 15465 / Z2491): folD (Q9JWI9; by sequence model)
- Neisseria meningitidis serogroup B (strain ATCC BAA-335 / MC58): folD (P0C277; by sequence model)
- Neisseria meningitidis serogroup C (strain 053442): folD (A9M068; by sequence model)
- Neisseria meningitidis serogroup C / serotype 2a (strain ATCC 700532 / DSM 15464 / FAM18): folD (A1KWF4; by sequence model)
- Nitratidesulfovibrio vulgaris (strain ATCC 29579 / DSM 644 / CCUG 34227 / NCIMB 8303 / VKM B-1760 / Hildenborough) (Desulfovibrio vulgaris): folD (Q72F91; by sequence model)
- Nitratidesulfovibrio vulgaris (strain DP4) (Desulfovibrio vulgaris): folD (A1VGV4; by sequence model)
- Nitratidesulfovibrio vulgaris (strain DSM 19637 / Miyazaki F) (Desulfovibrio vulgaris): folD (B8DMA9; by sequence model)
- Nitratiruptor sp. (strain SB155-2): folD (A6Q2W6; by sequence model)
- Nitrobacter hamburgensis (strain DSM 10229 / NCIMB 13809 / X14): folD (Q1QQJ9; by sequence model)
- Nitrobacter winogradskyi (strain ATCC 25391 / DSM 10237 / CIP 104748 / NCIMB 11846 / Nb-255): folD (Q3SVE4; by sequence model)
- Nitrosococcus oceani (strain ATCC 19707 / BCRC 17464 / JCM 30415 / NCIMB 11848 / C-107): folD (Q3J8Z0; by sequence model)
- Nitrosomonas europaea (strain ATCC 19718 / CIP 103999 / KCTC 2705 / NBRC 14298): folD (Q82XC3; by sequence model)
- Nitrosomonas eutropha (strain DSM 101675 / C91 / Nm57): folD (Q0AFN2; by sequence model)
- Nitrosopumilus maritimus (strain SCM1): folD (A9A4N5; by sequence model)
- Nitrosospira multiformis (strain ATCC 25196 / NCIMB 11849 / C 71): folD (Q2YC56; by sequence model)
- Nocardia farcinica (strain IFM 10152): folD (Q5YU63; by sequence model)
- Nocardioides sp. (strain ATCC BAA-499 / JS614): folD1 (A1SED2; by sequence model); folD2 (A1SMP7; by sequence model)
- Nostoc punctiforme (strain ATCC 29133 / PCC 73102): folD (B2J442; by sequence model)
- Nostoc sp. (strain PCC 7120 / SAG 25.82 / UTEX 2576): folD (Q8Z086; by sequence model)
- Novosphingobium aromaticivorans (strain ATCC 700278 / DSM 12444 / CCUG 56034 / CIP 105152 / NBRC 16084 / F199): folD (Q2G338; by sequence model)
- Oceanobacillus iheyensis (strain DSM 14371 / CIP 107618 / JCM 11309 / KCTC 3954 / HTE831): folD (Q8EQ43; by sequence model)
- Oenococcus oeni (strain ATCC BAA-331 / PSU-1): folD (Q04FB7; by sequence model)
- Oleidesulfovibrio alaskensis (strain ATCC BAA-1058 / DSM 17464 / G20) (Desulfovibrio alaskensis): folD (Q316P9; by sequence model)
- Opitutus terrae (strain DSM 11246 / JCM 15787 / PB90-1): folD (B1ZYH0; by sequence model)
- Orientia tsutsugamushi (strain Boryong) (Rickettsia tsutsugamushi): folD (A5CF58; by sequence model)
- Orientia tsutsugamushi (strain Ikeda) (Rickettsia tsutsugamushi): folD (B3CTT4; by sequence model)
- Paenarthrobacter aurescens (strain TC1): folD1 (A1R228; by sequence model); folD2 (A1R451; by sequence model)
- Parabacteroides distasonis (strain ATCC 8503 / DSM 20701 / CIP 104284 / JCM 5825 / NCTC 11152): folD (A6L8J2; by sequence model)
- Paraburkholderia phytofirmans (strain DSM 17436 / LMG 22146 / PsJN) (Burkholderia phytofirmans): folD (B2T5N8; by sequence model)
- Paraburkholderia xenovorans (strain LB400): folD (Q13WX0; by sequence model)
- Paracidovorax citrulli (strain AAC00-1) (Acidovorax citrulli): folD (A1TPZ6; by sequence model)
- Paracoccus denitrificans (strain Pd 1222): folD1 (A1B5A7; by sequence model); folD2 (A1BBS1; by sequence model)
- Parafrankia sp. (strain EAN1pec): folD (A8L893; by sequence model)
- Paramagnetospirillum magneticum (strain ATCC 700264 / AMB-1) (Magnetospirillum magneticum): folD (Q2VYZ7; by sequence model)
- Parasynechococcus marenigrum (strain WH8102): folD (Q7TTW4; by sequence model)
- Parvibaculum lavamentivorans (strain DS-1 / DSM 13023 / NCIMB 13966): folD (A7HSV9; by sequence model)
- Pasteurella multocida (strain Pm70): folD (Q9CJR1; by sequence model)
- Pectobacterium atrosepticum (strain SCRI 1043 / ATCC BAA-672) (Erwinia carotovora subsp. atroseptica): folD (Q6D2E6; by sequence model)
- Pectobacterium carotovorum subsp. carotovorum (strain PC1): folD (C6DAX0; by sequence model)
- Pediococcus pentosaceus (strain ATCC 25745 / CCUG 21536 / LMG 10740 / 183-1w): folD (Q03FZ5; by sequence model)
- Pelagibacter ubique (strain HTCC1062): folD (Q4FNW1; by sequence model)
- Pelobacter propionicus (strain DSM 2379 / NBRC 103807 / OttBd1): folD (A1AL91; by sequence model)
- Pelodictyon phaeoclathratiforme (strain DSM 5477 / BU-1): folD (B4SGR4; by sequence model)
- Pelotomaculum thermopropionicum (strain DSM 13744 / JCM 10971 / SI): folD (A5D323; by sequence model)
- Petrotoga mobilis (strain DSM 10674 / SJ95): folD (A9BIV9; by sequence model)
- Phenylobacterium zucineum (strain HLK1): folD (B4RE11; by sequence model)
- Phocaeicola vulgatus (strain ATCC 8482 / DSM 1447 / JCM 5826 / CCUG 4940 / NBRC 14291 / NCTC 11154) (Bacteroides vulgatus): folD (A6L2G2; by sequence model)
- Photobacterium phosphoreum: folD (P51696; by sequence model)
- Photobacterium profundum (strain SS9): folD (Q6LNV7; by sequence model)
- Photorhabdus laumondii subsp. laumondii (strain DSM 15139 / CIP 105565 / TT01) (Photorhabdus luminescens subsp. laumondii): folD (Q7MZH1; by sequence model)
- Picrophilus torridus (strain ATCC 700027 / DSM 9790 / JCM 10055 / NBRC 100828 / KAW 2/3): folD (Q6L046; by sequence model)
- Polaromonas naphthalenivorans (strain CJ2): folD (A1VN60; by sequence model)
- Polaromonas sp. (strain JS666 / ATCC BAA-500): folD (Q12A51; by sequence model)
- Polynucleobacter asymbioticus (strain DSM 18221 / CIP 109841 / QLW-P1DMWA-1) (Polynucleobacter necessarius subsp. asymbioticus): folD (A4SWT5; by sequence model)

Enzyme classification: EC 3.5.4.9, methenyltetrahydrofolate cyclohydrolase
Gene Ontology function: GO:0004477 methenyltetrahydrofolate cyclohydrolase activity
Cross-references: Reactome R-HSA-6801462.2; EcoCyc METHENYLTHFCYCLOHYDRO-RXN; MetaCyc METHENYLTHFCYCLOHYDRO-RXN; KEGG R01655
Rhea entry RHEA:23700. (part 2 of 3)
